EC 2.7.1.33: pantothenate kinase (BRENDA) (part 3 of 6)
Molecular weight in Escherichia coli: 36000 Da (2 * 36000, SDS-PAGE) [Das 2006]; 36000 Da (SDS-PAGE) [Chen 2006]; 36300 Da (calculated from sequence of cDNA) [Chen 2006]
pH optimum in Escherichia coli: 7.5 (assay at) [Virga 2006, Ivey 2004]
Temperature optimum in Escherichia coli: 25 °C (assay at) [Vallari 1987]; 37 °C (assay at) [Virga 2006, Ivey 2004]
Temperature range in Escherichia coli: 30-42 °C [Chen 2006]
Thermal stability in Escherichia coli: 47 °C (loses kinase activity at temperatures higher than 47°C) [Chen 2006]
Storage in Escherichia coli: -20°C, partially purified preparation, several months [Vallari 1987]
Crystal structure in Escherichia coli: purified recombinant enzyme in a ternary complex with ADP and pantothenate, hanging drop vapour diffusion method, 30 mg/ml protein in 20 mM Tris-HCl, pH 8.0, 1 mM DTT, 1 mM EDTA, incubated overnight with 30 mM ADP, 30 mM pantothenate, and 30 mM magnesium nitrate, mixing in equal volumes with reservoir solution containing 11% PEG 3350, 0.2 M sodium citrate, pH 8.2, at 18°C, 1 week, X-ray diffraction structure determination and analysis at 2.2 A resolution, molecular modeling of N-alkylpantothenamides, growth-inhibitory anti-metabolites [Ivey 2004]
Cloning in Escherichia coli: gene coaA, expression in strain BL21(DE3) [Ivey 2004]; His-tag, expressed in Escherichia coli BL21 (DE3) [Chetnani 2009]; expressed in Escherichia coli strain W3110 [Ogata 2016]
Purification in Escherichia coli: strain SJ16, partial [Vallari 1987]; recombinant enzyme from strain BL21(DE3) by ion exchange and hydrophobic interaction chromatography, and gel filtration, recombinant His-tagged enzyme from strain BL21(DE3) by nickel affinity chromatography [Ivey 2004]; Ni-column chromatography [Chen 2006]
Names used in Escherichia coli: PanK [Virga 2006, Das 2006, Chen 2006, Spry 2008, Awuah 2014]; CoaA [Chen 2006, Spry 2008, Ogata 2016]; pantothenate kinase [Chetnani 2009]; type III pantothenate kinase [Ogata 2016]

Protein in Staphylococcus aureus: studied in [Choudhry 2003, Virga 2006, Spry 2008]; gene coaA [Leonardi 2005]; coaW (Q6G7I0) [Hong 2006, Hughes 2014]; A0A167Z3Z6 [Hughes 2016]
Reaction and mechanism in Staphylococcus aureus: ATP + (R)-pantothenate = ADP + (R)-4'-phosphopantothenate (bi bi mechanism) [Choudhry 2003]
Natural substrates and products in Staphylococcus aureus: ATP + (R)-pantothenate -> ADP + (R)-4'-phosphopantothenate (first step in coenzyme A biosynthesis) [Virga 2006, Leonardi 2005]; ATP + N-heptylpantothenamide -> ADP + N-heptylpantothenamide 4-phosphate (substrate is converted to the inactive butyldethia-CoA analogue in the further downstream pathway leading to grwoth inhibition of the organism, overview) [Leonardi 2005]; ATP + (R)-pantothenate -> ADP + (R)-4'-phosphopantothenate [Hughes 2014, Hughes 2016]
Substrates and products in Staphylococcus aureus: ATP + D-pantothenate -> ADP + D-4'-phosphopantothenate [Choudhry 2003]; ATP + (R)-pantothenate -> ADP + (R)-4'-phosphopantothenate [Virga 2006, Leonardi 2005, Hong 2006]; ATP + N-heptylpantothenamide -> ADP + N-heptylpantothenamide 4-phosphate [Leonardi 2005]; ATP + N-pentylpantothenamide -> ADP + N-pentylpantothenamide 4-phosphate [Leonardi 2005]; ATP + pantothenate -> ADP + (R)-4'-phosphopantothenate [Spry 2008]
Cofactors in Staphylococcus aureus: ATP [Virga 2006, Leonardi 2005, Hong 2006]
Metals and ions in Staphylococcus aureus: Mg2+ [Virga 2006, Leonardi 2005]; K+ (0.06-0.12 mM) [Hong 2006]; Mg2+ (required) [Hong 2006, Hughes 2016]; NH4+ (induces a 5fold higher activation than either K+ or Rb+) [Hong 2006]; Rb+ [Hong 2006]
Activators (+) in Staphylococcus aureus: no feedback regulation by CoA or acetyl-CoA [Leonardi 2005]
Inhibitors (-) in Staphylococcus aureus: pantothenamide, N-substituted (IC50 about 0.0004-0.0016 mM) [Choudhry 2003]; (R)-3-azido-4,4-dimethyl-dihydro-furan-2-one [Virga 2006]; (R)-4-(2,4-dihydroxy-3,3-dimethyl-butyrylamino)-butyric acid (78.7% inhibition at 0.1 mM, purified enzyme) [Virga 2006]; (R)-4-(2-azido-4-hydroxy-3,3-dimethyl-butyrylamino)-butyric acid [Virga 2006]; (S)-4-(2,4-dihydroxy-3,3-dimethyl-butyrylamino)-butyric acid (54.6% inhibition at 0.1 mM, purified enzyme) [Virga 2006]; (S)-trifluoro-methanesulfonic acid 4,4-dimethyl-2-oxo-tetrahydro-furan-3-yl-ester [Virga 2006]; 2,4-dihydroxy-3,3-dimethyl N-(2-heptylcarbamoyl-ethyl)-butyramide (98.2% inhibition at 0.1 mM, purified enzyme) [Virga 2006]; 2,4-dihydroxy-3,3-dimethyl N-(2-isobutylcarbamoyl-ethyl)-butyramide (97.1% inhibition at 0.1 mM, purified enzyme) [Virga 2006]; 2,4-dihydroxy-3,3-dimethyl N-(2-pentylcarbamoyl-ethyl)-butyramide (98.8% inhibition at 0.1 mM, purified enzyme) [Virga 2006]; 2,4-dihydroxy-3,3-dimethyl N-(2-phenethylcarbamoyl-ethyl)-butyramide (89.5% inhibition at 0.1 mM, purified enzyme) [Virga 2006]; 2,4-dihydroxy-3,3-dimethyl N-(2-propylcarbamoylethyl)-butyramide (99.1% inhibition at 0.1 mM, purified enzyme) [Virga 2006]; 2,4-dihydroxy-3,3-dimethyl N-(2-[1-methyl-3-phenyl-propylcarbamoyl]-ethyl)-butyramide (86.4% inhibition at 0.1 mM, purified enzyme) [Virga 2006]; 2,4-dihydroxy-3,3-dimethyl N-(2-[2-(3,4-dimethoxy-phenyl)-ethylcarbamoyl]-ethyl)-butyramide (17.7% inhibition at 0.1 mM, purified enzyme) [Virga 2006]; 2,4-dihydroxy-3,3-dimethyl N-(2-[3,4,5-trimethoxy-benzylcarbamoyl]-ethyl)-butyramide (8.7% inhibition at 0.1 mM, purified enzyme) [Virga 2006]; 2,4-dihydroxy-3,3-dimethyl N-[2-(2,6,6-trimethylbicyclo[3.1.1]hept-3-ylcarbamoyl)-ethyl]-butyramide (76.6% inhibition at 0.1 mM, purified enzyme) [Virga 2006]; 2,4-dihydroxy-3,3-dimethyl N-[2-(2-ethoxy-ethylcarbamoyl)-ethyl]-butyramide (95.1% inhibition at 0.1 mM, purified enzyme) [Virga 2006]; 2,4-dihydroxy-3,3-dimethyl N-[2-(2-ethylsulfanylethylcarbamoyl)-ethyl]-butyramide (97.6% inhibition at 0.1 mM, purified enzyme) [Virga 2006]; 2,4-dihydroxy-3,3-dimethyl N-[2-(2-methylsulfanylethylcarbamoyl)-ethyl]-butyramide (96.5% inhibition at 0.1 mM, purified enzyme) [Virga 2006]; 2,4-dihydroxy-3,3-dimethyl N-[2-(2-morpholin-4-yl-ethylcarbamoyl)-ethyl]-butyramide (4.2% inhibition at 0.1 mM, purified enzyme) [Virga 2006]; 2,4-dihydroxy-3,3-dimethyl N-[2-(3,7-dimethylocta-2,6-dienylcarbamoyl)-ethyl]-butyramide (97.2% inhibition at 0.1 mM, purified enzyme) [Virga 2006]
Inhibitors (-) in Staphylococcus aureus: 2,4-dihydroxy-3,3-dimethyl N-[2-(3-ethoxy-propylcarbamoyl)-ethyl]-butyramide (96.2% inhibition at 0.1 mM, purified enzyme) [Virga 2006]; 2,4-dihydroxy-3,3-dimethyl N-[2-(3-methylsulfanylpropylcarbamoyl)-ethyl]-butyramide (97.7% inhibition at 0.1 mM, purified enzyme) [Virga 2006]; 2,4-dihydroxy-3,3-dimethyl N-[2-(4-methoxy-benzylcarbamoyl)-ethyl]-3,3-dimethyl-butyramide (53.9% inhibition at 0.1 mM, purified enzyme) [Virga 2006]; 2,4-dihydroxy-3,3-dimethyl N-[3-(4-benzyl-piperazin-1-yl)-3-oxo-propyl]-butyramide (9.3% inhibition at 0.1 mM, purified enzyme) [Virga 2006]; 2,4-dihydroxy-N-[2-(2-hydroxy-ethylcarbamoyl)-ethyl]-3,3-dimethyl-butyramide (72.2% inhibition at 0.1 mM, purified enzyme) [Virga 2006]; 2,4-dihydroxy-N-[2-(2-methoxy-ethylcarbamoyl)-ethyl]-3,3-dimethyl-butyramide (90.1% inhibition at 0.1 mM, purified enzyme) [Virga 2006]; 2,4-dihydroxy-N-[2-(3-hydroxy-propylcarbamoyl)-ethyl]-3,3-dimethyl-butyramide (i.e. pantothenol, 79.9% inhibition at 0.1 mM, purified enzyme) [Virga 2006]; 2,4-dihydroxy-N-[2-(3-methoxy-propylcarbamoyl)-ethyl]-3,3-dimethyl-butyramide (94.4% inhibition at 0.1 mM, purified enzyme) [Virga 2006]; no inhibition by (R)-4-(2-amino-4-hydroxy-3,3-dimethyl-butyrylamino)-butyric acid, structural features required for enzyme inhibition, overview [Virga 2006]; no feedback regulation by CoA or acetyl-CoA [Leonardi 2005]; N-heptylpantothenamide (IC50 is 0.0048 mM, potent growth inhibitory anti-metabolite) [Leonardi 2005]; N-pentylpantothenamide (IC50 is 0.0035 mM, has antimicrobial activity against Staphylococcus aureus) [Leonardi 2005]; the potent antistaphylococcal activity of N-substituted pantothenamides (PanAms) exhibit inhibition of Staphylococcus aureus atypical type II pantothenate kinase (SaPanKII). The PanAms are phosphorylated by SaPanKII but remain bound at the active site. This occurs primarily through interactions with Tyr240' and Thr172'. Kinetic analysis shows a strong correlation between kcat (slow PanAm turnover) and IC50 (inhibition of pantothenate phosphorylation) values, suggesting that SaPanKII inhibition occurs via a delay in product release. The two PanAms, N-(benzo[d][1,3]dioxol-5-ylmethyl)pantothenamide and N-(5-methoxypentyl)pantothenamide, effectively combine both hydrogen bonding and hydrophobic interactions, resulting in the most potent SaPanKII inhibition described to date. Design and synthesis of a series of N-substituted pantothenamides, analysis of the PanAm binding mode and interaction with the N-substituent binding site, structure-activity realtionships, MIC values, overview [Hughes 2016]
Inhibitors (-) in Staphylococcus aureus: N-(2-(benzo[d][1,3]dioxol-5-yl)ethyl)pantothenamide [Hughes 2016]; N-(3-methoxyphenethyl)pantothenamide [Hughes 2016]; N-(5-methoxypentyl)pantothenamide [Hughes 2016]; N-(benzo[d][1,3]dioxol-5-ylmethyl)pantothenamide [Hughes 2016]; N-heptylpantothenamide [Hughes 2016]; N-pentylpantothenamide [Hughes 2016]; N-phenethylpantothenamide [Hughes 2016]; pantothenamide [Hughes 2016]
IC50 in Staphylococcus aureus: 0.0004-0.0016 mM for pantothenamide, N-substituted (IC50 about 0.0004-0.0016 mM) [Choudhry 2003]; 0.0035 mM for N-pentylpantothenamide (IC50 is 0.0035 mM, has antimicrobial activity against Staphylococcus aureus) [Leonardi 2005]; 0.0048 mM for N-heptylpantothenamide (IC50 is 0.0048 mM, potent growth inhibitory anti-metabolite) [Leonardi 2005]; 0.00013 mM for N-(5-methoxypentyl)pantothenamide (pH 7.6, 25°C) [Hughes 2016]; 0.00046 mM for N-(benzo[d][1,3]dioxol-5-ylmethyl)pantothenamide (pH 7.6, 25°C) [Hughes 2016]; 0.006 mM for N-pentylpantothenamide (pH 7.6, 25°C) [Hughes 2016]; 0.01 mM for N-(3-methoxyphenethyl)pantothenamide (pH 7.6, 25°C) [Hughes 2016]; 0.018 mM for N-heptylpantothenamide (pH 7.6, 25°C) [Hughes 2016]; 0.02 mM for N-(2-(benzo[d][1,3]dioxol-5-yl)ethyl)pantothenamide (pH 7.6, 25°C) [Hughes 2016]; 0.036 mM for N-phenethylpantothenamide (pH 7.6, 25°C) [Hughes 2016]
KM in Staphylococcus aureus: 0.027 mM for pantothenate (pH 7.5, 25°C) [Choudhry 2003]; 0.093 mM for ATP (pH 7.5, 25°C) [Choudhry 2003]; 0.003 mM for N-pentylpantothenamide (pH 7.5, 37°C, recombinant enzyme) [Leonardi 2005]; 0.008 mM for N-heptylpantothenamide (pH 7.5, 37°C, recombinant enzyme) [Leonardi 2005]; 0.023 mM for (R)-pantothenate (pH 7.5, 37°C, recombinant enzyme) [Leonardi 2005]; 0.034 mM for ATP (pH 7.5, 37°C, recombinant enzyme) [Leonardi 2005]; 0.027 mM for ATP [Spry 2008]; 0.093 mM for pantothenate [Spry 2008]
kcat in Staphylococcus aureus: 0.15 s-1 for N-pentylpantothenamide (pH 7.5, 37°C, recombinant enzyme) [Leonardi 2005]; 0.425 s-1 for N-heptylpantothenamide (pH 7.5, 37°C, recombinant enzyme) [Leonardi 2005]; 1.6 s-1 for ATP (pH 7.5, 37°C, recombinant enzyme) [Leonardi 2005]; 1.7 s-1 for (R)-pantothenate (pH 7.5, 37°C, recombinant enzyme) [Leonardi 2005]
Function in Staphylococcus aureus: malfunction (the potent antistaphylococcal activity of N-substituted pantothenamides (PanAms) exhibit inhibition of Staphylococcus aureus's atypical type II pantothenate kinase (SaPanKII), the first enzyme of coenzyme A biosynthesis. The mechanism of action follows from SaPanKII having a binding mode for PanAms that is distinct from those of other PanKs. Molecular interactions responsible for PanAm inhibitory activity, overview. The PanAms are phosphorylated by SaPanKII but remain bound at the active site, SaPanKII inhibition occurs via a delay in product release) [Hughes 2016]; metabolism (CoA biosynthesis and salvage pathways, overview. The Staphylococcus aureus atypical type II pantothenate kinase (SaPanKII) is active in bothe pathways) [Hughes 2016]
Variants in Staphylococcus aureus: D6A (reduced enzymatic activity) [Hong 2006]; E70A (reduced enzymatic activity) [Hong 2006]; K13A (reduced enzymatic activity) [Hong 2006]; L11A (reduced enzymatic activity) [Hong 2006]; L263P (reduced enzymatic activity) [Hong 2006]; T10A (reduced enzymatic activity) [Hong 2006]; Y137A (reduced enzymatic activity) [Hong 2006]
Subunits in Staphylococcus aureus: x * 29100, recombinant enzyme, six-His-tagged [Choudhry 2003]; dimer (2 * 29000, recombinant enzyme, SDS-PAGE) [Leonardi 2005]; dimer (x-ray crystallography) [Hong 2006]; homodimer (the subunit of the homodimers is composed of two domains (domains I and II) and the binding cap (residues 153-173), with a dimerization interface along helix alpha6) [Hughes 2016]
Molecular weight in Staphylococcus aureus: 29100 Da (x * 29100, recombinant enzyme, six-His-tagged) [Choudhry 2003]; 29000 Da (2 * 29000, recombinant enzyme, SDS-PAGE) [Leonardi 2005]; 59000 Da (recombinant enzyme, gel filtration) [Leonardi 2005]
pH optimum in Staphylococcus aureus: 7.5 (assay at) [Virga 2006, Leonardi 2005]; 7.6 (assay at) [Hughes 2016]
Temperature optimum in Staphylococcus aureus: 37 °C (assay at) [Virga 2006, Leonardi 2005]; 25 °C (assay at) [Hughes 2016]
Crystal structure in Staphylococcus aureus: sitting drop vapour diffusion method using 28% (w/v) PEG 2 M and 0.1 M Bis-Tris (pH 6.5), at 18°C [Hong 2006]; in complex with N-[2-(1,3-benzodioxol-5-yl)ethyl] pantothenamide, hanging drop vapor diffusion method, using 1.4 M sodium citrate, 0.1 M HEPES pH 7.5 and 5% (v/v) ethylene glycol [Hughes 2014]; purified recombinant enzyme SaPanKII in complex with inhibitors N-pentylpantothenamide, N-heptylpantothenamide, N-(5-methoxypentyl)pantothenamide, and N-(benzo[d][1,3]dioxol-5-ylmethyl)pantothenamide, sitting drop vapor diffusion method, 500 nl of 20-30 mg/ml protein in 20 mM Tris-HCl, pH 8.0, 200 mM NaCl, and 10 mM dithiothreitol, and addition of 1.1% w/v cyclohexylethanoyl-N-hydroxyethylglucamide, ligand, and ATP, is mixed with 500 nl of well solution containing 25-35% PEG 4000, 0.2 M MgCl2, and 0.1 M Tris, pH 8.5, X-ray diffraction structure determination and analysis at 1.40-1.80 A resolution [Hughes 2016]
Cloning in Staphylococcus aureus: gene coaA, expression of His6-tagged in Escherichia coli strain BL21(DE3) [Leonardi 2005]; expressed in Escherichia coli BL21(DE3) cells [Hughes 2014]; gene coaW, recombinant expression of C-terminally His6-tagged enzyme in Escherichia coli strain BL21(DE3) [Hughes 2016]
Purification in Staphylococcus aureus: recombinant enzyme, six-His-tagged [Choudhry 2003]; recombinant His6-tagged from Escherichia coli strain BL21(DE3) by nickel affinity chromatography and gel filtration [Leonardi 2005]; Ni-NTA resin column chromatography and Superdex 200 gel filtration [Hughes 2014]; recombinant C-terminally His6-tagged enzyme from Escherichia coli strain BL21(DE3) by nickel affinity chromatography, desalting gel filtration, anion exchange chromatography, gel filtration, and ultrafiltration [Hughes 2016]
Names used in Staphylococcus aureus: PanK [Virga 2006, Spry 2008, Hughes 2014, Hughes 2016]; CoaA [Leonardi 2005, Hong 2006, Spry 2008]; type II pantothenate kinase [Hong 2006]; coaW [Hughes 2016]; type III pantothenate kinase [Hughes 2016]

Protein in Mycobacterium tuberculosis: studied in [Das 2005, Spry 2008, Venkatraman 2012, Chetnani 2010, Awasthy 2010]; coaA (P9WPA7) [Das 2006, Kumar 2007, Chetnani 2009, Chetnani 2011, Bjoerkelid 2013]; coaX (P9WPA1) [Paul 2017]
Natural substrates and products in Mycobacterium tuberculosis: ATP + (R)-pantothenate -> ADP + (R)-4'-phosphopantothenate (first step in coenzyme A biosynthesis) [Das 2005]; ATP + (R)-pantothenate -> ADP + (R)-4'-phosphopantothenate [Bjoerkelid 2013, Paul 2017]; GTP + (R)-pantothenate -> GDP + (R)-4'-phosphopantothenate [Paul 2017]
Substrates and products in Mycobacterium tuberculosis: ATP + (R)-pantothenate -> ADP + (R)-4'-phosphopantothenate (i.e. vitamin B5) [Das 2005]; ATP + (R)-pantothenate -> ADP + (R)-4'-phosphopantothenate [Das 2006, Venkatraman 2012, Chetnani 2010, Awasthy 2010]; ATP + pantothenate -> ADP + 4'-phosphopantothenate [Kumar 2007]; ATP + pantothenol -> ADP + 4'-phosphopantothenol [Kumar 2007]; ATP + pantothenate -> ADP + (R)-4'-phosphopantothenate [Spry 2008]; ATP + pantothenate -> ADP + D-4'-phosphopantothenate [Spry 2008]; pantothenate + ATP -> phosphopantothenate + ADP [Chetnani 2009]; ATP + N-nonylpantothenamide -> ADP + N-nonylpantothenamide 4-phosphate [Chetnani 2011]; GTP + (R)-pantothenate -> GDP + (R)-4'-phosphopantothenate [Chetnani 2010]
Cofactors in Mycobacterium tuberculosis: ATP [Das 2005, Das 2006]
Metals and ions in Mycobacterium tuberculosis: Mg2+ (required) [Paul 2017]
Inhibitors (-) in Mycobacterium tuberculosis: CoA (feedback inhibitor) [Das 2006]; CoA [Kumar 2007]; 1,4-dioxa-8-azaspiro[4.5]dec-8-yl[2-[(3-fluorophenyl)sulfanyl]pyridin-4-yl]methanone (mixed non-competitive inhibition) [Venkatraman 2012]; 2-[2-(1-benzoylpiperidin-4-yl)-5-methyl-1,3-thiazol-4-yl]-N-(4-methylphenyl)acetamide (uncompetitive inhibition) [Venkatraman 2012]; N-[1-(5-[[2-(4-chlorophenoxy)ethyl]sulfanyl]-4-methyl-4H-1,2,4-triazol-3-yl)ethyl]naphthalene-1-carboxamide (competitive inhibition) [Venkatraman 2012]; [2-[(3-chlorophenyl)sulfanyl]pyridin-4-yl][4-(hydroxymethyl)piperidin-1-yl]methanone (mixed non-competitive inhibition) [Venkatraman 2012]; [2-[(3-chlorophenyl)sulfanyl]quinolin-4-yl](piperidin-1-yl)methanone (mixed non-competitive inhibition) [Venkatraman 2012]; [[2-[[4-(6-methylpyridin-2-yl)piperazin-1-yl]methyl]-4'-(trifluoromethoxy)biphenyl-4-yl]oxy]acetic acid (mixed non-competitive inhibition) [Venkatraman 2012]; 2,6-difluoro-N-[1-(5-[[2-(4-fluorophenoxy)ethyl]sulfanyl]-4-methyl-4H-1,2,4-triazol-3-yl)ethyl]benzamide (competitive inhibition) [Bjoerkelid 2013]; 2-chloro-N-[1-(5-[[2-(4-fluorophenoxy)ethyl]sulfanyl]-4-methyl-4H-1,2,4-triazol-3-yl)ethyl]benzamide (competitive inhibition) [Bjoerkelid 2013]; 2-[(4'-cyano-2-[[4-(pyridin-2-yl)piperazin-1-yl]methyl][1,1'-biphenyl]-4-yl)oxy]-1-oxoethan-1-aminide (non-competitive inhibition) [Bjoerkelid 2013]; N-(1-[5-[(4-fluorobenzyl)sulfanyl]-4-methyl-4H-1,2,4-triazol-3-yl]ethyl)-2-(trifluoromethyl)benzamide (competitive inhibition) [Bjoerkelid 2013]; N-[1-(5-[[2-(4-fluorophenoxy)ethyl]sulfanyl]-4-methyl-4H-1,2,4-triazol-3-yl)ethyl]-2-(trifluoromethyl)benzamide (competitive inhibition) [Bjoerkelid 2013]; N-[1-(5-[[2-(4-fluorophenoxy)ethyl]sulfanyl]-4-[(4-fluorophenyl)methyl]-4H-1,2,4-triazol-3-yl)ethyl]-2-(trifluoromethyl)benzamide (competitive inhibition) [Bjoerkelid 2013]; [(4'-cyano-2-[[4-(pyridin-2-yl)piperazin-1-yl]methyl][1,1'-biphenyl]-4-yl)oxy]acetic acid (non-competitive inhibition) [Bjoerkelid 2013]; CoA (feedback inhibition, Tm values of wild-type and its mutants and dissociation constants of CoA, overview) [Paul 2017]
Ki in Mycobacterium tuberculosis: 0.002 mM for CoA [Kumar 2007]
IC50 in Mycobacterium tuberculosis: 0.00007 mM for N-[1-(5-[[2-(4-chlorophenoxy)ethyl]sulfanyl]-4-methyl-4H-1,2,4-triazol-3-yl)ethyl]naphthalene-1-carboxamide (in 50 mM PIPES-NaOH (pH 7.0), 25 mM KCl, 20 mM MgCl, at 25°C) [Venkatraman 2012]; 0.00024 mM for [2-[(3-chlorophenyl)sulfanyl]pyridin-4-yl][4-(hydroxymethyl)piperidin-1-yl]methanone (in 50 mM PIPES-NaOH (pH 7.0), 25 mM KCl, 20 mM MgCl, at 25°C) [Venkatraman 2012]; 0.00042 mM for [2-[(3-chlorophenyl)sulfanyl]pyridin-4-yl][4-(hydroxymethyl)piperidin-1-yl]methanone (in 50 mM PIPES-NaOH (pH 7.0), 25 mM KCl, 20 mM MgCl, at 25°C) [Venkatraman 2012]; 0.00082 mM for [[2-[[4-(6-methylpyridin-2-yl)piperazin-1-yl]methyl]-4'-(trifluoromethoxy)biphenyl-4-yl]oxy]acetic acid (in 50 mM PIPES-NaOH (pH 7.0), 25 mM KCl, 20 mM MgCl, at 25°C) [Venkatraman 2012]; 0.00087 mM for [2-[(3-chlorophenyl)sulfanyl]quinolin-4-yl](piperidin-1-yl)methanone (in 50 mM PIPES-NaOH (pH 7.0), 25 mM KCl, 20 mM MgCl, at 25°C) [Venkatraman 2012]; 0.00257 mM for 2-[2-(1-benzoylpiperidin-4-yl)-5-methyl-1,3-thiazol-4-yl]-N-(4-methylphenyl)acetamide (in 50 mM PIPES-NaOH (pH 7.0), 25 mM KCl, 20 mM MgCl, at 25°C) [Venkatraman 2012]; 0.0084 mM for 1,4-dioxa-8-azaspiro[4.5]dec-8-yl[2-[(3-fluorophenyl)sulfanyl]pyridin-4-yl]methanone (in 50 mM PIPES-NaOH (pH 7.0), 25 mM KCl, 20 mM MgCl, at 25°C) [Venkatraman 2012]
KM in Mycobacterium tuberculosis: 0.05 mM for ATP (25°C, pH 7.8, determined by isothermal titration calorimetry) [Kumar 2007]; 0.1 mM for pantothenate (25°C, pH 7.8, determined from coupled assay) [Kumar 2007]; 0.18 mM for pantothenate (25°C, pH 7.8, determined by isothermal titration calorimetry) [Kumar 2007]; 0.25 mM for pantothenol (25°C, pH 7.8, determined by isothermal titration calorimetry) [Kumar 2007]; 0.28 mM for pantothenol (25°C, pH 7.8, determined from coupled assay) [Kumar 2007]; 0.375 mM for ATP (25°C, pH 7.8, determined from coupled assay) [Kumar 2007]; 0.151 mM for ATP (Tris-HCl buffer, pH8.0) [Chetnani 2009]; 0.616 mM for ATP (citrate buffer, pH6.0) [Chetnani 2009]; 0.616 mM for ATP (in citrate buffer, pH 6.5, temperature not specified in the publication) [Chetnani 2010]; 668 mM for GTP (in citrate buffer, pH 6.5, temperature not specified in the publication) [Chetnani 2010]
kcat in Mycobacterium tuberculosis: 0.38 s-1 for pantothenol (25°C, pH 7.8, determined by isothermal titration calorimetry) [Kumar 2007]; 0.4 s-1 for pantothenol (25°C, pH 7.8, determined from coupled assay) [Kumar 2007]; 0.61 s-1 for pantothenate (25°C, pH 7.8, determined from coupled assay) [Kumar 2007]; 0.62 s-1 for pantothenate (25°C, pH 7.8, determined by isothermal titration calorimetry) [Kumar 2007]; 0.62 s-1 for ATP (25°C, pH 7.8, determined from coupled assay) [Kumar 2007]; 0.65 s-1 for ATP (25°C, pH 7.8, determined by isothermal titration calorimetry) [Kumar 2007]; 0.052 s-1 for ATP (citrate buffer, pH6.0) [Chetnani 2009]; 0.411 s-1 for ATP (Tris-HCl buffer, pH8.0) [Chetnani 2009]; 0.052 s-1 for ATP (in citrate buffer, pH 6.5, temperature not specified in the publication) [Chetnani 2010]; 0.064 s-1 for GTP (in citrate buffer, pH 6.5, temperature not specified in the publication) [Chetnani 2010]
kcat/KM in Mycobacterium tuberculosis: 0.08 mM-1 s-1 for ATP (citrate buffer, pH6.0) [Chetnani 2009]; 2.72 mM-1 s-1 for ATP (Tris-HCl buffer, pH8.0) [Chetnani 2009]; 0.084 mM-1 s-1 for ATP (in citrate buffer, pH 6.5, temperature not specified in the publication) [Chetnani 2010]; 0.095 mM-1 s-1 for GTP (in citrate buffer, pH 6.5, temperature not specified in the publication) [Chetnani 2010]
Function in Mycobacterium tuberculosis: physiological function (CoaA is essential for survival of Mycobacterium tuberculosis. The coax gene is unable to complement the loss of gene coaA. CoaX lacks pantothenate kinase activity in vitro and is not required for survival in macrophages and mice) [Awasthy 2010]; evolution (comparison of MtPanK with the Escherichia coli enzyme EcPanK, overview. Despite the high sequence identity (52%) between EcPanK and MtPanK, the two enzymes differ in many respects, crystal structure comparison. While EcPanK is specific for ATP, MtPanK exhibits dual specificity and can make use of ATP as well as GTP for phosphorylating pantothenic acid. CoA binds nearly 40% more tightly to MtPanK than to EcPanK) [Paul 2017]; metabolism (the biosynthesis of CoA consists of five enzymatically catalysed steps, the first of which involves the conversion of vitamin B5 (pantothenate) to 4'-phosphopantothenate by ATP-mediated phosphorylation carried out by pantothenate kinase) [Paul 2017]
Variants in Mycobacterium tuberculosis: F247A (site-directed mutagenesis, determination of the crystal structure and comparion with the wild-type enzyme structure and the structure of Escherichia coli enzyme EcPanK) [Paul 2017]; F254A (site-directed mutagenesis, determination of the crystal structure and comparion with the wild-type enzyme structure and the structure of Escherichia coli enzyme EcPanK) [Paul 2017]; F254A/F247A (site-directed mutagenesis, determination of the crystal structure and comparion with the wild-type enzyme structure and the structure of Escherichia coli enzyme EcPanK) [Paul 2017]; generation of two point mutants and the corresponding double mutant of Mycobacterium tuberculosis pantothenate kinase to weaken the affinity of the enzyme for the feedback inhibitor CoA. The mutants exhibit reduced activity, which can be explained in terms of their structures, structure-function analysis, overview. The crystals of the mutants are not isomorphous to any of the previously analysed crystals of the wild-type enzyme or its complexes. Although the mutants involve changes in the CoA-binding region, the dimer interface and the ligand-binding region move in a concerted manner, an observation which might be important in enzyme action. The mycobacterial enzyme and its homologous Escherichia coli enzyme exhibit structural differences in their nucleotide complexes in the dimer interface and the ligand-binding region, but in three of the four crystallographically independent mutant molecules the structure is similar to that in the Escherichia coli enzyme [Paul 2017]
Subunits in Mycobacterium tuberculosis: x * 37500, recombinant enzyme, SDS-PAGE [Das 2005]; homodimer [Bjoerkelid 2013]; dimer [Paul 2017]
Molecular weight in Mycobacterium tuberculosis: 37500 Da (x * 37500, recombinant enzyme, SDS-PAGE) [Das 2005]
Thermal stability in Mycobacterium tuberculosis: 35.7 °C (Tm of enzyme mutant F254A without CoA) [Paul 2017]; 36.7 °C (Tm of enzyme mutant F247A/F254A without CoA) [Paul 2017]; 37 °C (Tm of enzyme mutant F247A without CoA) [Paul 2017]; 40.1 °C (Tm of enzyme mutant F247A/F254A with 0.2 mM CoA) [Paul 2017]; 40.1 °C (Tm of enzyme mutant F254A with 0.2 mM CoA) [Paul 2017]; 42.4 °C (Tm of enzyme mutant F247A with 0.2 mM CoA) [Paul 2017]; 43.8 °C (Tm of wild-type enzyme without CoA) [Paul 2017]; 50.1 °C (Tm of wild-type enzyme with 0.2 mM CoA) [Paul 2017]; 80 °C (purified recombinant enzyme, 10 min, pH 8.0, inactivation) [Paul 2017]
Stability in Mycobacterium tuberculosis: MtPanK is a robust enzyme [Paul 2017]
Crystal structure in Mycobacterium tuberculosis: purified recombinant His-tagged enzyme, hanging drop vapour diffusion method, 0.003 ml protein solution containing 6 mg/ml protein, 0.1 M Tris-HCl, pH 8.0, 0.15 M NaCl, 5% v/v glycerol and 0.001 M 2-mercaptoethanol, mixed 0.001 ml of precipitant solution containing 10-15% w/v PEG 8000, 0.05-0.1 M NaOAc, 0.05 NaCl, and 0.1 M cacodylate, pH 6.5, room temperature, equilibration against 0.4 ml precipitant solution, 3-7 days, 2 different crystal forms, X-ray diffraction structure determination and analysis at 2.5 A and 2.9 A resolution, respectively, molecular replacement calculations [Das 2005]; hanging drop vapour diffusion method using 10-15% (w/v) PEG 8000, 0.05-0.1 M NaOAc and 0.05 M NaCl dissolved in 0.1 M sodium cacodylate buffer pH 6.5 [Das 2006]; bound to oantothenate, pantothenol or N-nonylpantothenamide, using 1.4-1.8 M trisodium citrate, 0.05-0.1 M sodium acetate and 10% (v/v) glycerol at pH 6.5 [Chetnani 2011]; complexes of the enzyme with guanosine-5'-[(beta,gamma)-methyleno]triphosphate and pantothenate, GDP and phosphopantothenate, GDP, GDP and pantothenate, 5'-adenylyl (beta,gamma-methylene)diphosphonate, and guanosine-5'-[(beta,gamma)-methyleno]triphosphate, hanging drop vapor diffusion method, using 1.4-1.8 M trisodium citrate, 0.05-0.1 M sodium acetate, and 10% (v/v) glycerol at pH 6.5 [Chetnani 2010]; sitting drop vapor diffusion method, using 14.4% (w/v) PEG 8000, 20% (v/v) glycerol, 0.08 m sodium cacodylate, pH 6.5, and 0.16 m magnesium acetate [Bjoerkelid 2013]; purified recombinant His-tagged wild-type and mutant enzymes in apoform, microbatch-under-oil method, mixing of 0.002 ml of 6.5 mg/ml protein in 100 mM Tris-HCl, pH 7.8, 600 mM NaCl, 5% glycerol, and 100 mM imidazole, with 0.002 ml of precipitant solution that contains for mutant F247A: 0.2 M (NH4)2SO4, 0.1 M bis-Tris, pH 5.5, and 25% w/v PEG 3350, for mutant F254A: 10-15% w/v PEG 400, 1.25 M (NH4)2SO4, and 100 mM Na HEPES, pH 7.5, and for the double mutant F247A/F254A: 2% w/v PEG 400, 2.0 M (NH4)2SO4, and 100 mM Na HEPES, pH 7.5, at 22°C, X-ray diffraction structure determination and analysis at 1.80-3.20 A resolution, modeling [Paul 2017]
Cloning in Mycobacterium tuberculosis: DNA and amino acid sequence determination and analysis, expression of the His-tagged in Escherichia coli strain BL21(DE3) [Das 2005]; expressed in Escherichia coli BL21 (DE3) cells [Das 2006]; expressed in Escherichia coli BL21(DE3) cells [Venkatraman 2012]; expressed in Escherichia coli DV62 and BL21(DE3) cells [Awasthy 2010]; expressed in Escherichia coli BL21-AI cells [Bjoerkelid 2013]; gene coaX, recombinant expression of His-tagged wild-type and mutant enzymes in Escherichia coli strain BL21 [Paul 2017]
Purification in Mycobacterium tuberculosis: recombinant His-tagged enzyme from Escherichia coli strain BL21(DE3) by nickel affinity chromatography [Das 2005]; Ni-NTA metal affinity column chromatography [Das 2006]; Ni-NTA column chromatography [Venkatraman 2012]; Ni-NTA column chromatography and Superdex pg 200 gel filtration [Awasthy 2010]; nickel-Sepharose column chromatography and Superdex 75 gel filtration [Bjoerkelid 2013]; recombinant His-tagged wild-type and mutant enzymes from Escherichia coli strain BL21 by nickel affinity chromatography and dialysis [Paul 2017]
Names used in Mycobacterium tuberculosis: PanK [Das 2005, Das 2006, Spry 2008, Chetnani 2011, Chetnani 2010, Bjoerkelid 2013, Paul 2017]; MtCoaA [Kumar 2007]; CoaA [Spry 2008, Venkatraman 2012, Bjoerkelid 2013]; pantothenate kinase [Chetnani 2009]; CoaA (isoform, CoaA is the essential pantothenate kinase in Mycobacterium tuberculosis) [Awasthy 2010]; CoaX (isoform) [Awasthy 2010]; Rv1092c [Bjoerkelid 2013]; CoaX [Paul 2017]; MtPanK [Paul 2017]

References:
[Vallari 1987] Vallari, D.S.; Jackowski, S.; Rock, C.O. Regulation of pantothenate kinase by coenzyme A and its thioesters (1987), J. Biol. Chem., 262, 2468-2471.
[Choudhry 2003] Choudhry, A.E.; Mandichak, T.L.; Broskey, J.P.; Egolf, R.W.; Kinsland, C.; Begley, T.P.; Seefeld, M.A.; Ku, T.W.; Brown, J.R.; Zalacain, M.; Ratnam, K. Inhibitors of pantothenate kinase: novel antibiotics for staphylococcal infections (2003), Antimicrob. Agents Chemother., 47, 2051-2055.
[Das 2005] Das, S.; Kumar, P.; Bhor, V.; Surolia, A.; Vijayan, M. Expression, purification, crystallization and preliminary X-ray crystallographic analysis of pantothenate kinase from Mycobacterium tuberculosis (2005), Acta Crystallogr. Sect. F, F61, 65-67.
[Virga 2006] Virga, K.G.; Zhang, Y.M.; Leonardi, R.; Ivey, R.A.; Hevener, K.; Park, H.W.; Jackowski, S.; Rock, C.O.; Lee, R.E. Structure-activity relationships and enzyme inhibition of pantothenamide-type pantothenate kinase inhibitors (2006), Bioorg. Med. Chem., 14, 1007-1020.
[Ivey 2004] Ivey, R.A.; Zhang, Y.M.; Virga, K.G.; Hevener, K.; Lee, R.E.; Rock, C.O.; Jackowski, S.; Park, H.W. The structure of the pantothenate kinase-ADP-pantothenate ternary complex reveals the relationship between the binding sites for substrate, allosteric regulator, and antimetabolites (2004), J. Biol. Chem., 279, 35622-35629.
[Leonardi 2005] Leonardi, R.; Chohnan, S.; Zhang, Y.M.; Virga, K.G.; Lee, R.E.; Rock, C.O.; Jackowski, S. A pantothenate kinase from Staphylococcus aureus refractory to feedback regulation by coenzyme A (2005), J. Biol. Chem., 280, 3314-3322.
[Das 2006] Das, S.; Kumar, P.; Bhor, V.; Surolia, A.; Vijayan, M. Invariance and variability in bacterial PanK: a study based on the crystal structure of Mycobacterium tuberculosis PanK (2006), Acta Crystallogr. Sect. D, 62, 628-638.
[Chen 2006] Chen, X.; Shen, D.; Zhou, B. Analysis of the temperature-sensitive mutation of Escherichia coli pantothenate kinase reveals YbjN as a possible protein stabilizer (2006), Biochem. Biophys. Res. Commun., 345, 834-842.
[Hong 2006] Hong, B.S.; Yun, M.K.; Zhang, Y.M.; Chohnan, S.; Rock, C.O.; White, S.W.; Jackowski, S.; Park, H.W.; Leonardi, R. Prokaryotic type II and type III pantothenate kinases: The same monomer fold creates dimers with distinct catalytic properties (2006), Structure, 14, 1251-1261.
[Kumar 2007] Kumar, P.; Chhibber, M.; Surolia, A. How pantothenol intervenes in coenzyme-A biosynthesis of Mycobacterium tuberculosis (2007), Biochem. Biophys. Res. Commun., 361, 903-909.
[Spry 2008] Spry, C.; Kirk, K.; Saliba, K.J. Coenzyme A biosynthesis: an antimicrobial drug target (2008), FEMS Microbiol. Rev., 32, 56-106.
[Chetnani 2009] Chetnani, B.; Das, S.; Kumar, P.; Surolia, A.; Vijayan, M. Mycobacterium tuberculosis pantothenate kinase: possible changes in location of ligands during enzyme action (2009), Acta Crystallogr. Sect. D, 65, 312-325.
[Chetnani 2011] Chetnani, B.; Kumar, P.; Abhinav, K.V.; Chhibber, M.; Surolia, A.; Vijayan, M. Location and conformation of pantothenate and its derivatives in Mycobacterium tuberculosis pantothenate kinase: insights into enzyme action (2011), Acta Crystallogr. Sect. D, 67, 774-783.
[Venkatraman 2012] Venkatraman, J.; Bhat, J.; Solapure, S.M.; Sandesh, J.; Sarkar, D.; Aishwarya, S.; Mukherjee, K.; Datta, S.; Malolanarasimhan, K.; Bandodkar, B.; Das, K.S. Screening, identification, and characterization of mechanistically diverse inhibitors of the Mycobacterium tuberculosis enzyme, pantothenate kinase (CoaA) (2012), J. Biomol. Screen., 17, 293-302.
[Chetnani 2010] Chetnani, B.; Kumar, P.; Surolia, A.; Vijayan, M. M. tuberculosis pantothenate kinase: dual substrate specificity and unusual changes in ligand locations (2010), J. Mol. Biol., 400, 171-185.
[Awasthy 2010] Awasthy, D.; Ambady, A.; Bhat, J.; Sheikh, G.; Ravishankar, S.; Subbulakshmi, V.; Mukherjee, K.; Sambandamurthy, V.; Sharma, U. Essentiality and functional analysis of type I and type III pantothenate kinases of Mycobacterium tuberculosis (2010), Microbiology, 156, 2691-2701.
[Awuah 2014] Awuah, E.; Ma, E.; Hoegl, A.; Vong, K.; Habib, E.; Auclair, K. Exploring structural motifs necessary for substrate binding in the active site of Escherichia coli pantothenate kinase (2014), Bioorg. Med. Chem., 22, 3083-3090.
[Bjoerkelid 2013] Bjoerkelid, C.; Bergfors, T.; Raichurkar, A.K.; Mukherjee, K.; Malolanarasimhan, K.; Bandodkar, B.; Jones, T.A. Structural and biochemical characterization of compounds inhibiting Mycobacterium tuberculosis pantothenate kinase (2013), J. Biol. Chem., 288, 18260-18270.
[Ogata 2016] Ogata, Y.; Chohnan, S. Prokaryotic type III pantothenate kinase enhances coenzyme A biosynthesis in Escherichia coli (2016), J. Gen. Appl. Microbiol., 61, 266-269.
[Hughes 2014] Hughes, S.J.; Antoshchenko, T.; Kim, K.P.; Smil, D.; Park, H.W. Structural characterization of a new N-substituted pantothenamide bound to pantothenate kinases from Klebsiella pneumoniae and Staphylococcus aureus (2014), Proteins, 82, 1542-1548.
[Hughes 2016] Hughes, S.J.; Barnard, L.; Mottaghi, K.; Tempel, W.; Antoshchenko, T.; Hong, B.S.; Allali-Hassani, A.; Smil, D.; Vedadi, M.; Strauss, E.; Park, H.W. Discovery of potent pantothenamide inhibitors of Staphylococcus aureus pantothenate kinase through a minimal SAR study inhibition is due to trapping of the product (2016), ACS Infect. Dis., 2, 627-641 .
[Paul 2017] Paul, A.; Kumar, P.; Surolia, A.; Vijayan, M. Biochemical and structural studies of mutants indicate concerted movement of the dimer interface and ligand-binding region of Mycobacterium tuberculosis pantothenate kinase (2017), Acta Crystallogr. Sect. F, 73, 635-643 .